HPGD
Organism: Homo sapiens
Identifier: P15428
Protein name: 15-hydroxyprostaglandin dehydrogenase [NAD(+)]

Regulation collected from pathway and interaction resources:
Signalling regulators without a cited paper, each activates HPGD: FOXA2 [Wang]
Signalling regulators without a cited paper, each inhibits HPGD: MAPK3, PTGS2 [Wang]
SNAI1 (Zinc finger protein SNAI1) represses transcription of HPGD [ExTRI, GEREDB, SIGNOR; PMID 16818638, 19010907, 19608733, 19820419]
CREB1 (Cyclic AMP-responsive element-binding protein 1) induces transcription of HPGD [RegNetwork, TRED, TRRUST, DoRothEA confidence A; PMID 10650939]
ERG (Transcriptional regulator ERG) induces transcription of HPGD [TRRUST, DoRothEA confidence D; PMID 21178489]
ETS1 (Protein C-ets-1) induces transcription of HPGD [RegNetwork, TRED, TRRUST, DoRothEA confidence A; PMID 10650939]
ETV4 (ETS translocation variant 4) induces transcription of HPGD [ExTRI, GEREDB, NTNU.Curated, RegNetwork, TRED, DoRothEA confidence D; PMID 10650939]
FOXA2 (Hepatocyte nuclear factor 3-beta) induces transcription of HPGD [ExTRI, NTNU.Curated; PMID 18593902]
FOXP3 (Forkhead box protein P3) regulates transcription of HPGD [HTRIdb; PMID 20554955]
NFIL3 (Nuclear factor interleukin-3-regulated protein) induces transcription of HPGD [TRRUST, DoRothEA confidence D; PMID 1620116]
PGR (Progesterone receptor) induces transcription of HPGD [ExTRI, NTNU.Curated; PMID 10650939]
SNAI2 (Zinc finger protein SNAI2) represses transcription of HPGD [ExTRI, NTNU.Curated, SIGNOR, TRRUST, DoRothEA confidence D; PMID 17575121]
SREBF1 (Sterol regulatory element-binding protein 1) induces transcription of HPGD [ExTRI, NTNU.Curated; PMID 15896329]
TCF7L2 (Transcription factor 7-like 2) induces transcription of HPGD [NTNU.Curated; PMID 22082586]
ZEB1 (Zinc finger E-box-binding homeobox 1) represses transcription of HPGD [ExTRI, NTNU.Curated; PMID 17575121]
hsa-miR-106b targets the mRNA of HPGD [miRTarBase; PMID 35317779]
hsa-miR-21 targets the mRNA of HPGD [miRTarBase; PMID 24699315]
Small molecules without a cited paper, each acts on HPGD: 2723601, 5453 [CancerDrugsDB]

Intercellular roles and location: intracellular, receptor, transmembrane